ETHE1: pathway-derived functional interactions
Reactome functional interaction network. Organism: Homo sapiens.

ETHE1 acts on [catalysis] SQOR.